Organism: Burkholderia vietnamiensis (strain G4 / LMG 22486) (Burkholderia cepacia (strain R1808))

Sub-pathway: malonyl-CoA from acetyl-CoA
Step 1 of 1: Acetyl-coenzyme A carboxylase carboxyl transferase subunit alpha, gene accA (Bcep1808_1978), UniProt A4JFC8, EC 2.1.3.15
  N(6)-carboxybiotinyl-L-lysyl-[protein] + acetyl-CoA = N(6)-biotinyl-L-lysyl-[protein] + malonyl-CoA [RHEA:54728]
  Location: Cytoplasm
  Evidence for the pathway: by sequence model

Pathway: malonyl-CoA biosynthesis (lipid metabolism) in Burkholderia vietnamiensis (strain G4 / LMG 22486) (Burkholderia cepacia (strain R1808)).
